ModelSEED model template for microbial. Each reaction is followed by the functional roles that bring it into a model.

UDP-glucose + Betanidin <=> UDP + H+ + Gomphrenin-I (rxn13960; conditional)
UDP-glucose + Betanidin <=> UDP + H+ + Betanin (rxn14075; conditional)
UDPglucuronate + Betanin <=> UDP + H+ + Amaranthin (rxn13970; conditional)
Amaranthin + 1-Feruloyl-D-glucose <=> D-Glucose + Celosianin II (rxn14335; conditional)
Betanin + 1-Feruloyl-D-glucose <=> D-Glucose + Lampranthin II (rxn14211; conditional)
Betanin + 1-Feruloyl-D-glucose <=> beta-D-Glucose + Lampranthin II (rxn15806; gapfilling)
Amaranthin + 1-Feruloyl-D-glucose <=> beta-D-Glucose + Celosianin II (rxn15802; gapfilling)
Amaranthin + 1-Feruloyl-D-glucose <=> Celosianin II + alpha-D-Glucose (rxn15803; gapfilling)
Betanin + 1-Feruloyl-D-glucose <=> Lampranthin II + alpha-D-Glucose (rxn15807; gapfilling)
4-(L-Alanin-3-yl)-2-hydroxy-cis,cis-muconate 6-semialdehyde <=> H2O + Betalamic acid (rxn15815; gapfilling)
L-Tyrosine + Betalamic acid <=> H2O + Portulacaxanthin II (rxn15808; gapfilling)
3-Methoxytyramine + Betalamic acid <=> H2O + 3-Methoxytyramine-betaxanthin (rxn15811; gapfilling)

These steps belong to the pathway Betalain biosynthesis.